Reaction: Periplasmic lipopolysaccharide group O:65 with a short O antigen polysaccharide (MNXM1092188) + undecaprenyl diphosphate (MNXM1364680) = Periplasmic O antigen group O:65 polysaccharide with a short chain length (15 repeat units) (MNXM1092396) + Core oligosaccharide lipid A (MNXM47647)
Not balanced or not checked.

The same reaction in each source database:
- BiGG: H+ + Undecaprenyl diphosphate + Periplasmic lipopolysaccharide group O:65 with a short O antigen polysaccharide = Core oligosaccharide lipid A + Periplasmic O antigen group O:65 polysaccharide with a short chain length (15 repeat units)

Names: Short O-antigen group O:65 ligase

Source identifiers: BiGG OA65LST
MetaNetX MNXR160085
